Thrombospondin 2 complex
Organism: Homo sapiens
Complex Portal accession: CPX-1788
Assembly: Homotrimer

Secreted glycoprotein that functions during the tissue remodeling that is associated with development, wound healing, synaptogenesis, angiogenesis, and cancer. Through its interactions with proteins and proteoglycans, such as glycosaminoglycans, low density lipoprotein receptor-related protein-1, various integrins, calreticulin, and fibrinogen, TSP-2 functions at the interface of the cell membrane and the extracellular matrix to regulate matrix structure and cellular behaviour.

Gene Ontology: integrin binding (GO:0005178); calcium ion binding (GO:0005509); collagen binding (GO:0005518); endothelial cell-cell adhesion (GO:0071603); thrombospondin complex (GO:1990341)

Components:
1. THBS2 (Thrombospondin-2, UniProt P35442), 3 copies

Evidence: biological system reconstruction evidence based on inference from background scientific knowledge used in manual assertion (ECO:0005547)
References: PMID 15094115